*Glutamate Metabolism in Trypanosoma cruzi Dm28c
Subsystem of iIS312, a genome-scale metabolic model of Trypanosoma cruzi Dm28c. It holds 9 reactions and 8 genes.

1. Glutamyl tRNA synthetase  mitochondrial, EC 6.1.1.17, 6.1.1.24
   ATP C10H12N5O13P3 + L-Glutamate + TRNA (Glu) => AMP + L-Glutamyl-tRNA(Glu) + Diphosphate  (mitochondria)
   Genes: TCDM_02101

2. Cysteine transaminase, EC 2.6.1.3, 2.6.1.1
   L-Glutamate + Mercaptopyruvate => 2-Oxoglutarate + L-Cysteine  (cytosol)
   Genes: TCDM_00869 or TCDM_03633

3. Aspartate transaminase
   3-Sulfino-L-alanine + 2-Oxoglutarate => L-Glutamate + 3 Sulfinylpyruvate  (cytosol)
   Genes: TCDM_00869 or TCDM_03633

4. Gamma-glutamylcysteine synthetase, EC 6.3.2.2
   ATP C10H12N5O13P3 + L-Cysteine + L-Glutamate => ADP C10H12N5O10P2 + Gamma-L-Glutamyl-L-cysteine + H+ + Phosphate  (cytosol)
   Genes: TCDM_09878

5. Glutathione synthetase, EC 6.3.2.3
   ATP C10H12N5O13P3 + Gamma-L-Glutamyl-L-cysteine + Glycine => ADP C10H12N5O10P2 + Reduced glutathione + H+ + Phosphate  (cytosol)
   Genes: TCDM_05422

6. Glutamyl-tRNA synthetase, EC 6.1.1.17, 6.1.1.24
   ATP C10H12N5O13P3 + L-Glutamate + TRNA (Glu) => AMP C10H12N5O7P + L-Glutamyl-tRNA(Glu) + Diphosphate  (cytosol)
   Genes: TCDM_02101

7. Glutamine synthetase, EC 6.3.1.2
   ATP C10H12N5O13P3 + L-Glutamate + Ammonium => ADP C10H12N5O10P2 + L-Glutamine + H+ + Phosphate  (cytosol)
   Genes: TCDM_13663

8. Glutaminyl-tRNA synthetase, EC 6.1.1.18
   ATP C10H12N5O13P3 + L-Glutamine + TRNA(Gln) => AMP C10H12N5O7P + L-Glutaminyl-tRNA(Gln) + Diphosphate  (cytosol)
   Genes: TCDM_03150

9. Nicotinate-mononucleotide adenylyltransferase, EC 6.3.5.1
   ATP C10H12N5O13P3 + Deamino-NAD+ + L-Glutamine + H2O => AMP C10H12N5O7P + L-Glutamate + H+ + NAD+ + Diphosphate  (cytosol)
   Genes: TCDM_05072